Vitamin D receptor pathway
Homo sapiens pathway, WikiPathways WP2877
Classified as: vitamin D signaling pathway

The vitamin D receptor (VDR, a.k.a. NR1I1) is a nuclear receptor that responds to binding of vitamin D and subsequently forms a dimer with RXR to induce transcription of its target genes. It mainly regulates genes cytochrome P450 genes involved in xenobiotic biotransformation.

Proteins on this pathway have targeted assays available via the CPTAC Assay Portal.

Interactions (the order is not curated; it follows the arrows of the diagram):
1. VDR ligand -> VDR [nucleus]
2. VDR [nucleus] -> VDR:Ligand complex
3. VDR:Ligand complex -> VDRE (VDR:Ligand:RXRA complex) (with RXRA [nucleus])

Also drawn, without a connecting line: VDR target genes (BCL6, STS, LRRC25, TREM1, LPGAT1, ITGAM, IRF4, HLA-DRB1, CLEC16A, HSD17B2, CDKAL1, Col13A1, TNFAIP3, FGF23, CYP24A1, CST6, DEFB4A, CD40, PRKCQ, IRF5, IL1RL1 (IL33R), HLA-DQA1, CLPTM1L, CAMP, TNFSF4, STAM, HIF1A, CTLA4, CLMN, MXD1, PTH, TRPV5, TRPV6, CYP27B1, PTGER4, TNFSF11, PRDM1, RASGRP1, SLC34A2, CYP7A1, CYP2B6, CYP2C9, THBD, KL, CASP5, TRAK1, LRP5, DUSP10, SEMA3B, KLK6, SULT2A1, SERPINB1, NRIP1, CYP3A4, SPP1, CEACAM1, PTHLH, S100A2, BGLAP, ASAP2, ID4, SOSTDC1, BTLA, CD14, KLF4, ALOX5, IL12A, ADGRE5, SLC37A2, SATB1, CBS, LRRC8A, MYO9B, BDKRB1, NINJ1, CD200, CD9, TPM1, ALPI, SLC2A4, CYP1A1, S100G, ATP2C2, SLC8A1, CALB1, TGFB1, STEAP4, ADAMTS5, TNFRSF11B, HILPDA, ALPG, CLDN2, ATP2B1, SULT1C2, S100A9, MED9, LCE1F, ABCD1, CDX2, DACT2, KNG1, IRF8, MX2, NOX1, TGFB2, ORM2, EPHB4, ABC B1 (ABCB1), JUNB, CYP2S1, G6PD, S100A8, TIMP3, CEBPA, CDC34, GXYLT2, CYP3A5, CASP14, ORM1, LCE1D, ABCA11 (ABCA11P), EFNA5, TIMP2, KRTAP4-1, KRT13, KRT71, KRTAP10-4, S100A4, SPRR1B, S100A6, KRTAP10-2, KRTAP5-4, LCE2B, KRT34, KRTAP5-1, KRT16, KRTAP10-7, KRT38, KRTAP8-1, SALL4, CRACR2B, HNF1A, CRACR2A, CYP2D6, ID1, KRTAP10-9, DEFB109C, KRTAP12-2, DEFB132, CREG2, COLEC11, ZNF257, CST1, CA9, PNOC, DNER, DND1, CDKN1A, LGALS9, CDKN1B, IL25, SFRP1, ADRA1B, BMP6, IGSF9B, ADRB2, MEG8, NFATC2, CCND1, CDKN2D, GADD45A, CCNE1, CDKN2A, CDK2, CDKN2B, CDKN2C, CCNC, MYC, FOXO1, IGFBP1, IGFBP3, PPARD, IGFBP5, G0S2)

Genes and proteins (186): BCL6, STS, LRRC25, TREM1, LPGAT1, ITGAM, VDR, RXRA, IRF4, HLA-DRB1, CLEC16A, HSD17B2, CDKAL1, COL13A1, TNFAIP3, FGF23, CYP24A1, CST6, DEFB4A, CD40, PRKCQ, IRF5, IL33R, HLA-DQA1, CLPTM1L, CAMP, TNFSF4, STAM, HIF1A, CTLA4, CLMN, MXD1, PTH, TRPV5, TRPV6, CYP27B1, PTGER4, TNFSF11, PRDM1, RASGRP1, SLC34A2, CYP7A1, CYP2B6, CYP2C9, THBD, KL, CASP5, TRAK1, LRP5, DUSP10, SEMA3B, KLK6, SULT2A1, SERPINB1, NRIP1, CYP3A4, SPP1, CEACAM1, PTHLH, S100A2, BGLAP, ASAP2, ID4, SOSTDC1, BTLA, CD14, KLF4, ALOX5, IL12A, ADGRE5, SLC37A2, SATB1, CBS, LRRC8A, MYO9B, BDKRB1, NINJ1, CD200, CD9, TPM1, ALPI, SLC2A4, CYP1A1, S100G, ATP2C2, SLC8A1, CALB1, TGFB1, STEAP4, ADAMTS5, TNFRSF11B, HILPDA, ALPG, CLDN2, ATP2B1, SULT1C2, S100A9, MED9, LCE1F, ABCD1, CDX2, DACT2, KNG1, IRF8, MX2, NOX1, TGFB2, ORM2, EPHB4, ABCB1, JUNB, CYP2S1, G6PD, S100A8, TIMP3, CEBPA, CDC34, GXYLT2, CYP3A5, CASP14, ORM1, LCE1D, ABCA11P, EFNA5, TIMP2, KRTAP4-1, KRT13, KRT71, KRTAP10-4, S100A4, SPRR1B, S100A6, KRTAP10-2, KRTAP5-4, LCE2B, KRT34, KRTAP5-1, KRT16, KRTAP10-7, KRT38, KRTAP8-1, SALL4, CRACR2B, HNF1A, CRACR2A, CYP2D6, ID1, KRTAP10-9, DEFB109C, KRTAP12-2, DEFB132, CREG2, COLEC11, ZNF257, CST1, CA9, PNOC, DNER, DND1, CDKN1A, LGALS9, CDKN1B, IL25, SFRP1, ADRA1B, BMP6, IGSF9B, ADRB2, MEG8, NFATC2, CCND1, CDKN2D, GADD45A, CCNE1, CDKN2A, CDK2, CDKN2B, CDKN2C, CCNC, MYC, FOXO1, IGFBP1, IGFBP3, PPARD, IGFBP5, G0S2

Metabolites: Ligand, VDR ligand

Diagram labels: TATA box
Notes on components:
- VDR: vitamin D (1,25- dihydroxyvitamin D3) receptor
- RXRA: retinoid X receptor, alpha
- CYP7A1: cytochrome P450, family 7, subfamily A, polypeptide 1
- CYP2B6: cytochrome P450, family 2, subfamily B, polypeptide 6
- CYP2C9: cytochrome P450, family 2, subfamily C, polypeptide 9
Literature for components:
- CYP7A1: PMID 19106115
- CYP2B6: PMID 15581595
- CYP2C9: PMID 15581595
References:
- Chatterjee B et al. (2005) Vitamin D receptor regulation of the steroid/bile acid sulfotransferase SULT2A1. Methods Enzymol. PMID 16399349
- Jeon MS et al. (2000) The murine IL-2 promoter contains distal regulatory elements responsive to the Ah receptor, a member of the evolutionarily conserved bHLH-PAS transcription factor family. J Immunol. PMID 11120824
- Deeb KK et al. (2007) Vitamin D signalling pathways in cancer: potential for anticancer therapeutics. Nat Rev Cancer. PMID 17721433
- Ramagopalan SV et al. (2010) A ChIP-seq defined genome-wide map of vitamin D receptor binding: associations with disease and evolution. Genome Res. PMID 20736230
- Wilfinger J et al. (2014) Primary vitamin D receptor target genes as biomarkers for the vitamin D3 status in the hematopoietic system. J Nutr Biochem. PMID 24854954
- Haarmann-Stemmann T et al. (2009) Growth factors, cytokines and their receptors as downstream targets of arylhydrocarbon receptor (AhR) signaling pathways. Biochem Pharmacol. PMID 18848820
- Handschin C et al. (2005) Regulatory network of lipid-sensing nuclear receptors: roles for CAR, PXR, LXR, and FXR. Arch Biochem Biophys. PMID 15581595
- Tachibana K et al. (2005) Gene expression profiling of potential peroxisome proliferator-activated receptor (PPAR) target genes in human hepatoblastoma cell lines inducibly expressing different PPAR isoforms. Nucl Recept. PMID 16197558
- Hariparsad N et al. (2009) Identification of pregnane-X receptor target genes and coactivator and corepressor binding to promoter elements in human hepatocytes. Nucleic Acids Res. PMID 19129222
- Matilainen M et al. (2005) Regulation of multiple insulin-like growth factor binding protein genes by 1alpha,25-dihydroxyvitamin D3. Nucleic Acids Res. PMID 16186133
- Vezina CM et al. (2004) Subchronic exposure to TCDD, PeCDF, PCB126, and PCB153: effect on hepatic gene expression. Environ Health Perspect. PMID 15598615
- Wang TT et al. (2005) Large-scale in silico and microarray-based identification of direct 1,25-dihydroxyvitamin D3 target genes. Mol Endocrinol. PMID 16002434
- Sugatani J et al. (2001) The phenobarbital response enhancer module in the human bilirubin UDP-glucuronosyltransferase UGT1A1 gene and regulation by the nuclear receptor CAR. Hepatology. PMID 11343253
- Marchand A et al. (2005) 2,3,7,8-Tetrachlorodibenzo-p-dioxin induces insulin-like growth factor binding protein-1 gene expression and counteracts the negative effect of insulin. Mol Pharmacol. PMID 15496506
- Pascussi JM et al. (2003) The expression of CYP2B6, CYP2C9 and CYP3A4 genes: a tangle of networks of nuclear and steroid receptors. Biochim Biophys Acta. PMID 12573484
- Smoak KA et al. (2004) Mechanisms of glucocorticoid receptor signaling during inflammation. Mech Ageing Dev. PMID 15541765
- Maglich JM et al. (2003) Identification of a novel human constitutive androstane receptor (CAR) agonist and its use in the identification of CAR target genes. J Biol Chem. PMID 12611900
- Carlberg C et al. (2013) Primary vitamin D target genes allow a categorization of possible benefits of vitamin D3 supplementation. PLoS One. PMID 23923049
- . PMID 12573484
- Mandard S et al. (2004) Peroxisome proliferator-activated receptor alpha target genes. Cell Mol Life Sci. PMID 14999402
- Krogsdam AM et al. (2002) Nuclear receptor corepressor-dependent repression of peroxisome-proliferator-activated receptor delta-mediated transactivation. Biochem J. PMID 11903058
- Yasunami Y et al. (2004) C-jun N-terminal kinase modulates 1,25-dihydroxyvitamin D3-induced cytochrome P450 3A4 gene expression. Drug Metab Dispos. PMID 15205382
- Wang JC et al. (2004) Chromatin immunoprecipitation (ChIP) scanning identifies primary glucocorticoid receptor target genes. Proc Natl Acad Sci U S A. PMID 15501915
- Pike JW et al. (2012) Regulation of target gene expression by the vitamin D receptor - an update on mechanisms. Rev Endocr Metab Disord. PMID 21870057
- Rodríguez-Sosa M et al. (2005) Over-production of IFN-gamma and IL-12 in AhR-null mice. FEBS Lett. PMID 16289099
- Carlberg C et al. (2009) A genomic perspective on vitamin D signaling. Anticancer Res. PMID 19667142
- Timsit YE et al. (2007) CAR and PXR: the xenobiotic-sensing receptors. Steroids. PMID 17284330
- Maglich JM et al. (2004) The nuclear receptor CAR is a regulator of thyroid hormone metabolism during caloric restriction. J Biol Chem. PMID 15004031
- Echchgadda I et al. (2007) The xenobiotic-sensing nuclear receptors pregnane X receptor, constitutive androstane receptor, and orphan nuclear receptor hepatocyte nuclear factor 4alpha in the regulation of human steroid-/bile acid-sulfotransferase. Mol Endocrinol. PMID 17595319
- Seuter S et al. (2014) The ASAP2 gene is a primary target of 1,25-dihydroxyvitamin D3 in human monocytes and macrophages. J Steroid Biochem Mol Biol. PMID 23999061
- Echchgadda I et al. (2004) Dehydroepiandrosterone sulfotransferase is a target for transcriptional induction by the vitamin D receptor. Mol Pharmacol. PMID 14978251
- Willson TM et al. (2002) PXR, CAR and drug metabolism. Nat Rev Drug Discov. PMID 12120277
- Han S et al. (2009) Mechanism of vitamin D receptor inhibition of cholesterol 7alpha-hydroxylase gene transcription in human hepatocytes. Drug Metab Dispos. PMID 19106115
- Nilsson S et al. (2011) Estrogen receptors: therapies targeted to receptor subtypes. Clin Pharmacol Ther. PMID 21124311
- Hashimoto K et al. (2011) Crosstalk of thyroid hormone receptor and liver X receptor in lipid metabolism and beyond [Review]. Endocr J. PMID 21908933
- Rochette-Egly C et al. (2009) Dynamic and combinatorial control of gene expression by nuclear retinoic acid receptors (RARs). Nucl Recept Signal. PMID 19471584
- Cai Y et al. (2002) The role of hepatocyte RXR alpha in xenobiotic-sensing nuclear receptor-mediated pathways. Eur J Pharm Sci. PMID 11803135
- Gadaleta RM et al. (2010) Bile acids and their nuclear receptor FXR: Relevance for hepatobiliary and gastrointestinal disease. Biochim Biophys Acta. PMID 20399894
- Lindsey S et al. (2011) The aryl hydrocarbon receptor (AHR) transcription factor regulates megakaryocytic polyploidization. Br J Haematol. PMID 21226706
- Weiss C et al. (2008) TCDD deregulates contact inhibition in rat liver oval cells via Ah receptor, JunD and cyclin A. Oncogene. PMID 17952121
- Hockley SL et al. (2007) AHR- and DNA-damage-mediated gene expression responses induced by benzo(a)pyrene in human cell lines. Chem Res Toxicol. PMID 17944540
- Carlberg C et al. (2012) The first genome-wide view of vitamin D receptor locations and their mechanistic implications. Anticancer Res. PMID 22213316
- Goeman F et al. (2014) VDR primary targets by genome-wide transcriptional profiling. J Steroid Biochem Mol Biol. PMID 24726990
- Bouillon R et al. (2014) Vitamin D and energy homeostasis: of mice and men. Nat Rev Endocrinol. PMID 24247221
- Bock KW (2011) From differential induction of UDP-glucuronosyltransferases in rat liver to characterization of responsible ligand-activated transcription factors, and their multilevel crosstalk in humans. Biochem Pharmacol. PMID 21420387
- Rowlands JC et al. (1997) Aryl hydrocarbon receptor-mediated signal transduction. Crit Rev Toxicol. PMID 9099515
- Drocourt L et al. (2002) Expression of CYP3A4, CYP2B6, and CYP2C9 is regulated by the vitamin D receptor pathway in primary human hepatocytes. J Biol Chem. PMID 11991950
- Mimura J et al. (2003) Functional role of AhR in the expression of toxic effects by TCDD. Biochim Biophys Acta. PMID 12573486
- Fijten RR et al. (2013) Pathways for ligand activated nuclear receptors to unravel the genomic responses induced by hepatotoxicants. Curr Drug Metab. PMID 24261707
- Ryynänen J et al. (2013) Gene regulatory scenarios of primary 1,25-dihydroxyvitamin d3 target genes in a human myeloid leukemia cell line. Cancers (Basel). PMID 24202443
- Gao H et al. (2008) Genome-wide identification of estrogen receptor alpha-binding sites in mouse liver. Mol Endocrinol. PMID 17901129
- Le Vee M et al. (2010) Involvement of aryl hydrocarbon receptor in basal and 2,3,7,8-tetrachlorodibenzo-p-dioxin-induced expression of target genes in primary human hepatocytes. Toxicol In Vitro. PMID 20619336
- Ryynänen J et al. (2014) Changes in vitamin D target gene expression in adipose tissue monitor the vitamin D response of human individuals. Mol Nutr Food Res. PMID 24975273
- Köhle C et al. (2007) Coordinate regulation of Phase I and II xenobiotic metabolisms by the Ah receptor and Nrf2. Biochem Pharmacol. PMID 17266942
- Pavek P et al. (2008) Xenobiotic-induced transcriptional regulation of xenobiotic metabolizing enzymes of the cytochrome P450 superfamily in human extrahepatic tissues. Curr Drug Metab. PMID 18288955
- Haussler MR et al. (2011) Vitamin D receptor (VDR)-mediated actions of 1alpha,25(OH)2vitamin D3: genomic and non-genomic mechanisms. Best Pract Res Clin Endocrinol Metab. PMID 21872797
- Xu RX et al. (2004) A structural basis for constitutive activity in the human CAR/RXRalpha heterodimer. Mol Cell. PMID 15610735
- Li AC et al. (2004) PPAR- and LXR-dependent pathways controlling lipid metabolism and the development of atherosclerosis. J Lipid Res. PMID 15489539
- Weiss C et al. (2005) TCDD induces c-jun expression via a novel Ah (dioxin) receptor-mediated p38-MAPK-dependent pathway. Oncogene. PMID 15897893
- Haussler MR et al. (2013) Molecular mechanisms of vitamin D action. Calcif Tissue Int. PMID 22782502